Caption: Al stress induces the local up-regulation of TAA1 and YUCs in the root TZ through an ethylene-dependent pathway. PIF4, which is specifically up-regulated in root TZ in response to Al stress, also participates into the local up-regulation of YUCs. The Al–induced expression of PIF4 in the root TZ acts downstream of ethylene signaling. The locally induced TAA1 and YUCs in response to Al stress contribute to auxin accumulation in the root TZ, which suppresses primary root growth. Green represents GFP signaling; EZ: Elongation zone; TZ: Transition zone; MZ: Meristem zone.
Paper: Local Transcriptional Control of YUCCA Regulates Auxin Promoted Root-Growth Inhibition in Response to Aluminium Stress in Arabidopsis. Guangchao Liu, et al. PLoS Genet. 2016 Oct;12(10):e1006360. PMC5065128, F12
Pathway figure: Local Transcriptional Control of YUCCA Regulates Auxin Promoted Root-Growth Inhibition in Response to Aluminium Stress in Arabidopsis
